PIK3C2A (phosphoinositide-3-kinase, class 2, alpha polypeptide)
Signalling relations curated in SPIKE. Organism: Homo sapiens.

- Member of: Class II PI3Ks (family)
- Interacts with: MAP1LC3A [PMID 20562859]; ERBB2 (Y2H) [PMID 17145710]; EGFR (Y2H) [PMID 17145710]